Text mining of the figure suggests these Homo sapiens genes: TNF, GSK3B, CTNNB1, CCND1, CDH1, FOXA1, TRAF2, TRAF1, TRAF3

Caption: (a) TNF-⍺ increases the expression of Snail and Slug, regulates the expression of Twist, and inhibits GSK-3β through the phosphorylation of NF-κβ and Akt signaling pathways that induce the stabilization of Slug and β-catenin, promoting the induction of epithelial–mesenchymal transition (EMT). (b) The overregulation of Snail in conjunction with claudin-11 is related to the promotion of cancer stem cells (CSC) and circulating tumor cells (CTC). (c) The stabilization and overregulation of Slug are related to the inhibition of E-cadherin. (d) The low expression of E-cadherin induces the cytoplasmic overexpression of Twist and release of β-catenin to the cytoplasm, WNT canonic pathway activation, nuclear translocation of β-catenin and c-myc, and cyclin D1 amplification; the nuclear expression of Twist induces the loss of E-cadherin. (e) Viral HPV particles promote EMT by inducing the overexpression of Snail, Slug, and Twist and promoting the low expression of E-cadherin. (f) Latent membrane protein 1 (LMP1) is related to several signaling pathways that promote EMT via the induction of Snail and inhibition of E-cadherin, which is also related to the overexpression of Twist and inhibition of FOXA1-associated promotion of EMT.
Paper: Epithelial–Mesenchymal Transition Associated with Head and Neck Squamous Cell Carcinomas: A Review. Rogelio González-González, et al. Cancers (Basel). 2021 Jun;13(12):3027. PMC8234594, F1
Pathway figure: Epithelial–Mesenchymal Transition Associated with Head and Neck Squamous Cell Carcinomas: A Review
